SDHAF1: pathway-derived functional interactions
Reactome functional interaction network. Organism: Homo sapiens.

- SDHAF1 is acted on by [catalysis, shared input] FXN, SDHAF4.
- SDHAF1 is functionally linked, without direction, to [same complex, shared input] SDHA, SDHAF3, SDHB.
- SDHAF1 is functionally linked, without direction, to [shared input] ISCA1, ISCA2, ISCU, LYRM4, NFS1, SDHC, SDHD.